MNXR101267: L-lysine transport out via proton antiport (cytoplasm to periplasm)

Reaction: PMF [side 1] + L-lysine [side 2] = PMF [side 2] + L-lysine [side 1]
Mass and charge balanced. Transport between compartments.
Compounds:
- PMF (MNXM01; mnx:PMF), H, charge 1, SMILES [H+]
- L-lysine (MNXM1364268; chebi:32551), C6H15N2O2, charge 1, SMILES [NH3+]CCCC[C@H]([NH3+])C(=O)[O-]

The same reaction in each source database:
- BiGG LYSt3pp (L-lysine transport out via proton antiport (cytoplasm to periplasm)): H+ [cytosol] + L-Lysine [periplasm] = L-Lysine [cytosol] + H+ [periplasm]
- BiGG LYSt3r (L lysine transport out via proton antiport reversible): H+ [cytosol] + L-Lysine [extracellular] = L-Lysine [cytosol] + H+ [extracellular]
- BiGG LYSt6 (L lysine transport in via proton antiport vacuolar): H+ [cytosol] + L-Lysine [vacuole] = L-Lysine [cytosol] + H+ [vacuole]
- BiGG LYStm (Lysine mitochondrial transport via ornithine carrier): H+ [cytosol] + L-Lysine [mitochondrion] = L-Lysine [cytosol] + H+ [mitochondrion]
- MetaCyc TRANS-RXN-401 (L-lysine:H+ antiport): L-lysine [inside] + H+ [outside] <=> L-lysine [outside] + H+ [inside]
- Rhea 70795: L-lysine(out) + H(+)(in) = L-lysine(in) + H(+)(out)
- ModelSEED rxn05305 (L-lysine transport out via proton antiport reversible; L-lysine transport in via proton antiport; L-lysine transport out via proton antiport; LYSt3r): L-Lysine [inside] + H+ [outside] = L-Lysine [outside] + H+ [inside]
- ModelSEED rxn08855 (L-lysine transport out via proton antiport (cytoplasm to periplasm); L-lysine transport in via proton antiport; L-lysine transport out via proton antiport; L-lysine transport out via proton antiport reversible; LYSt3pp): L-Lysine [inside] + H+ [outside] = L-Lysine [outside] + H+ [inside]
- ModelSEED rxn13343 (L-lysine transport in via proton antiport (vacuolar); L-lysine transport in via proton antiport; L-lysine transport out via proton antiport; L-lysine transport out via proton antiport reversible; LYSt6): L-Lysine [inside] + H+ [outside] = L-Lysine [outside] + H+ [inside]
- VMH LYSt3: h [extracellular] + L-lysine [cytosol] => h [cytosol] + L-lysine [extracellular]
- VMH LYSt3pp: h [periplasm] + L-lysine [cytosol] => h [cytosol] + L-lysine [periplasm]
- VMH LYSt3r: h [extracellular] + L-lysine [cytosol] => h [cytosol] + L-lysine [extracellular]
- VMH LYSt3rpp: h [periplasm] + L-lysine [cytosol] => h [cytosol] + L-lysine [periplasm]
- VMH LYStm: h [mitochondrion] + L-lysine [cytosol] => h [cytosol] + L-lysine [mitochondrion]
